monepantel
Ovis aries, Comparative Toxicogenomics Database, MeSH C533978

Monepantel results in increased expression of mRNA:
- CYP3A24 (PMID 25555458)
